Pathway: ubiquinone biosynthesis
Organism: Ajellomyces dermatitidis (strain ER-3 / ATCC MYA-2586) (Blastomyces dermatitidis)

Class: Cofactor biosynthesis

Member: Ubiquinone biosynthesis protein COQ4, mitochondrial, gene COQ4, UniProt C5GPP9, EC 4.1.1.130
  a 4-hydroxy-3-methoxy-5-(all-trans-polyprenyl)benzoate + H(+) = a 2-methoxy-6-(all-trans-polyprenyl)phenol + CO2 [RHEA:81179]
  Cofactors: Zn(2+)
  Location: Mitochondrion inner membrane; Peripheral membrane protein; Matrix side
  Evidence for the pathway: by sequence model
